Pathway figure: Major metabolic pathways in tumour cells
Paper: Interactions of ion transporters and channels with cancer cell metabolism and the tumour microenvironment. Anne Poder Andersen, et al. Philos Trans R Soc Lond B Biol Sci. 2014 Mar 19;369(1638):20130098. PMC3917352, F1
Possible Homo sapiens genes, matched automatically to the figure's text: LDHA, ACLY, IDH1, IDH2, GLS

Caption: Major metabolic pathways in tumour cells. The figure illustrates the major metabolic pathways in which changes are known to occur in cancer. See text for details. α-KG, α-ketoglutarate; ACLY, ATP citrate lyase; GLS, glutaminase; GSH, glutathione; HK, hexokinase; IDH2, isocitrate dehydrogenase; LDH, lactate dehydrogenase; PFK, phosphofructokinase; TCA, tricarboxylic acid; ess AA, essential amino acids; PPP, pentose phosphate pathway; (R)-2HG, (R)-2-hydroxyglutarate.
